1,3-bis(4-hydroxyphenyl)-4-methyl-5-(4-(2-piperidinylethoxy)phenol)-1H-pyrazole
Ovis aries, Comparative Toxicogenomics Database, MeSH C524478

Interactions in context:
- 1,3-bis(4-hydroxyphenyl)-4-methyl-5-(4-(2-piperidinylethoxy)phenol)-1H-pyrazole inhibits the reaction [4,4',4''-(4-propyl-((1)H)-pyrazole-1,3,5-triyl) tris-phenol promotes the reaction [FSHB protein results in increased abundance of Progesterone]] (PMID 18511507)
- 1,3-bis(4-hydroxyphenyl)-4-methyl-5-(4-(2-piperidinylethoxy)phenol)-1H-pyrazole inhibits the reaction [Estradiol promotes the reaction [FSHB protein results in increased abundance of Progesterone]] (PMID 18511507)
- 1,3-bis(4-hydroxyphenyl)-4-methyl-5-(4-(2-piperidinylethoxy)phenol)-1H-pyrazole inhibits the reaction [FSHB protein results in increased abundance of Progesterone] (PMID 18511507)
